BAF53A: pathway-derived functional interactions
Reactome functional interaction network. Organism: Homo sapiens.

BAF53A is functionally linked, without direction, to [same complex] ARID1A, BAZ1B, CHAF1A, RXRA, SMARCC2, SUPT16H, TOP2B.
BAF53A is functionally linked, without direction, to [same reaction] MED1, SNW1.